Pathway figure: Proposed reaction pathway for amine-based pharmaceuticals over the BiOCl/g-C3N4 composite structures
Paper: Controlled Microwave-Assisted Synthesis of the 2D-BiOCl/2D-g-C3N4 Heterostructure for the Degradation of Amine-Based Pharmaceuticals under Solar Light Illumination. Faisal Al Marzouqi, et al. ACS Omega. 2019 Mar 31;4(3):4671-4678. PMC6648535, F10
